Biosynthesis of tetramycin B in Streptomyces hygrospinosus subsp. beijingensis

Organism: Streptomyces hygrospinosus subsp. beijingensis (NCBI taxon 2719566)
Biosynthetic class: PKS
Locus: MN604040.1, positions 1-108563. Evidence linking the locus to the compound: Heterologous expression
Annotation: completeness unknown, quality questionable.

Compounds
- tetramycin B: SMILES CCC1/C=C/C=C/C=C/C=C/C(OC2O[C@H](C)[C@@H](O)[C@H](N)[C@@H]2O)CC2OC(O)(CC(O)CC(O)C(O)/C=C/C(=O)OC1C)CC(O)C2C(=O)O; bioactivity: antifungal at 6.25 µg/mL, antibacterial at 1.21 mg/mL, antibacterial at 0.72 mg/mL; database ids npatlas:NPA032769

Genes, in cluster order
- tetrJ (QIZ24090.1): putative crotonyl-CoA reductase. predicted role: biosynthetic, additional; domain order PKS_ER
- tetrTI (QIZ24091.1): putative ABC transporter. predicted role: transport
- tetrTII (QIZ24092.1): putative ABC transporter. predicted role: transport
- tetrMI (QIZ24093.1): putative mycosamine dehydratase. predicted role: biosynthetic, additional; domains RmlD_sub_bind
- tetrRI (QIZ24094.1): transcriptional regulator. predicted role: regulatory
- tetrRII (QIZ24095.1): transcriptional regulator. predicted role: regulatory
- tetrRIII (QIZ24096.1): LAL transcriptional regulator. predicted role: regulatory
- tetrRIV (QIZ24097.1): positive regulator
- tetrC (QIZ24098.1): type I polyketide synthase. predicted role: biosynthetic; domain order PKS_Docking_Nterm - PKS_KS(Modular-KS) - PKS_AT - PKS_DH - PKS_KR - ACP - PKS_KS(Modular-KS) - PKS_AT - PKS_KR - ACP - PKS_KS(Modular-KS) - PKS_AT - PKS_KR - ACP - PKS_KS(Modular-KS) - PKS_AT - PKS_KR - ACP - PKS_KS(Modular-KS) - PKS_AT - PKS_KR - PKS_PP - PKS_KS(Modular-KS) - PKS_AT - PKS_KR - PKS_PP - PKS_Docking_Cterm
- tetrD (QIZ24099.1): type I polyketide synthase. predicted role: biosynthetic; domain order PKS_KS(Modular-KS) - PKS_AT - PKS_DH - PKS_KR - ACP - PKS_Docking_Cterm
- tetrE (QIZ24100.1): type I polyketide synthase. predicted role: biosynthetic; domain order PKS_Docking_Nterm - PKS_KS(Modular-KS) - PKS_AT - PKS_DH - PKS_ER - PKS_KR - ACP
- tetrK (QIZ24101.1): cytochrome P450 monooxygenase. predicted role: biosynthetic, additional; domains p450
- tetrB (QIZ24102.1): type I polyketide synthase. predicted role: biosynthetic; domain order PKS_Docking_Nterm - PKS_KS(Modular-KS) - PKS_AT - PKS_KR - ACP - PKS_KS(Modular-KS) - PKS_AT - PKS_DH - PKS_KR - ACP - PKS_KS(Modular-KS) - PKS_AT - PKS_DH - PKS_KR - PKS_PP - PKS_KS(Modular-KS) - PKS_AT - PKS_DH - PKS_KR - ACP - PKS_Docking_Cterm
- tetrL (QIZ24103.1): tyrosine phosphatase
- tetrA (QIZ24104.1): type I polyketide synthase. predicted role: biosynthetic; domain order AMP-binding - ACP - PKS_KS(Modular-KS) - PKS_AT - PKS_PP - PKS_Docking_Cterm
- tetrF (QIZ24105.1): ferredoxin. predicted role: other
- tetrG (QIZ24106.1): cytochrome P450 monooxygenase. predicted role: biosynthetic, additional; domains p450
- tetrMII (QIZ24107.1): aminotransferase. predicted role: biosynthetic, additional; domain order Aminotran_1_2
- tetrMIII (QIZ24108.1): putative glucosyl transferase. predicted role: biosynthetic, additional
- tetrO (QIZ24109.1): cholesterol oxidase

References: PMID 31989221, doi:10.3390/antibiotics10030289, url:https://pubmed.ncbi.nlm.nih.gov/21574384/